Organism: Homo sapiens

Ligands in cell-cell communication lists:
F11 (Coagulation factor XI): listed by NicheNet v2
F7 (Coagulation factor VII): listed by NicheNet v2
SERPINC1 (Antithrombin-III): listed by NicheNet v2

Receptor: F9
Protein name: Coagulation factor IX